BLM (Bloom syndrome, RecQ helicase-like)
Signalling relations curated in SPIKE. Organism: Homo sapiens.

- Member of: RecQ-like helicases (family); BASC (complex); BLM complex (complex)
- Upstream: FANCD2 activates (+) BLM by methylation [Takata 2009, PMID 19622405]
- Upstream: FANCC activates (+) BLM by physical interaction [Takata 2009, PMID 19622405]
- Upstream: ATM activates (+) BLM by phosphorylation [Ababou 2000, PMID 11146546] [Beamish 2002, PMID 12034743]
- Upstream: FANCM activates (+) BLM by physical interaction [Yan 2010, PMID 20347428] [Deans 2009, PMID 20064461]
- Upstream: Gamma H2AX - MDC1 activates (+) BLM [Riches 2008, PMID 18644834]
- Downstream: BLM activates (+) Damage processing by dephosphorylation [Tomimatsu 2009, PMID 19444312]
- Downstream: BLM activates (+) CAF-1 by physical interaction, acting on CHAF1A [Jiao 2004, PMID 15143166]
- Downstream: BLM activates (+) TP53 by physical interaction [Restle 2005, PMID 15806145]
- Downstream: BLM activates (+) FEN1 by physical interaction [Brosh 2002, PMID 12356323] [Sharma 2005, PMID 16326861]
- Interacts with: FANCM [PMID 20347428]; WRN (Y2H) [PMID 11919194, 17145710]; DBP [PMID 15140983]; RPA1 (Y2H) [PMID 15965237, 17145710, 18644834]; RPA3 (Y2H) [PMID 17145710]; RPA2 (Y2H) [PMID 17145710]; RAD51 [PMID 11278509]; RAD51D [PMID 16876111]; RMI1 (Y2H) [PMID 15775963, 17145710]; CHAF1A [PMID 15143166]; TBPL1 [PMID 12181313]; MLH1 [PMID 16876111]; FEN1 (Y2H) [PMID 14688284, 17145710]; TOP3A (Y2H) [PMID 17145710, 17634560]; TP53 (IP) [PMID 16713569]; FANCD2 (IP) [PMID 19622405]; FANCC (IP) [PMID 19622405]; TERF2 (Y2H) [PMID 17145710]; TERF1 (Y2H) [PMID 15229185, 17145710]